Model of mir-71 function in AWC asymmetry
microRNA function in left-right neuronal asymmetry: perspectives from C. elegans. Amel Alqadah, et al. Front Cell Neurosci. 2013;7:158. PMC3779813, FIGURE 2

Model of mir-71 function in AWC asymmetry. In the AWCOFF cell, high calcium level activates the calcium-regulated UNC-43/TIR-1/MAPK cascade, leading to srsx-3 expression. In the AWCON cell, nsy-4 and nsy-5 promote the stability of mature mir-71 through an unknown mechanism. The mature mir-71 miRNA targets the 3′UTR of tir-1 mRNA for degradation, leading to the inhibition of the calcium signaling pathway and the subsequent induction of str-2 expression. Orange color represents factors that promote AWCON. Blue color represents factors that promote AWCOFF. Gray/white color represents inactive or less active factors. Dotted line represents factors being downregulated. PD, pentanedione; BU, butanone.

Automatic matches of the figure's words to Caenorhabditis elegans gene names (unchecked): tir-1, nsy-4, mir-71, nsy-1, sek-1, unc-43, srsx-3, str-2
